# Threonine/serine transporter tdcC (tdcC, b3116, UniProt P0AAD8); also called H(+)/threonine-serine symporter

Organism: Escherichia coli K-12 MG1655
Location: Cell inner membrane; Multi-pass membrane protein
General function: Involved in transporter activity
Specific function: Involved in the import of threonine and serine into the cell, with the concomitant import of a proton (symport system)

## Metabolites
D-Serine; Hydrogen (gas); Hydrogen ion; L-Serine; L-Threonine

## Gene Ontology
Component: cell part; integral to membrane; intrinsic to membrane; membrane part
Function: transporter activity
Process: establishment of localization; transport

## References
PMID 9278503, PMID 15919996, PMID 3053659, PMID 16738553, PMID 9498571, PMID 2660107